Curated chemical-gene interactions, Comparative Toxicogenomics Database
Organism: Rattus norvegicus

The compound results in decreased expression of mRNA:
- Tg, Tpo (PMID 20882593)
- Tshr (PMID 38145495)

The compound results in increased expression of mRNA:
- Col3a1 (PMID 17456394)
- Slc5a5 (PMID 38145495)

The compound results in increased expression of protein:
- Tshb (PMID 12140178)

The compound results in increased secretion of protein:
- Tshb (PMID 20882593)

Interactions in context:
- [the compound results in increased expression of TSHB protein] which affects the abundance of Thyroid Hormones (PMID 12140178)

Effects on cell and tissue processes:
- [the compound affects negative regulation of thyroid hormone generation] which results in decreased abundance of Thyroxine, in Brain, Serum (PMID 38145495)
- [the compound affects negative regulation of thyroid hormone generation] which results in decreased abundance of Triiodothyronine, in Brain, Serum (PMID 38145495)

Compound: ammonium perchlorate (MeSH C053506)
